SARS1: pathway-derived functional interactions
Reactome functional interaction network. Organism: Homo sapiens.

SARS1 is acted on by [expression control] CEBPB.